Vitamins
Signed pathway graph from Reactome. Organism: Homo sapiens.

H+ activates or gives rise to (+) Calcitriol; H2O; TPN
O2 activates or gives rise to (+) Calcitriol; H2O; TPN
TPNH activates or gives rise to (+) Calcitriol; H2O; TPN
Retin A activates or gives rise to (+) TPN; H2O
Vitamin D3 activates or gives rise to (+) H2O; TPN
CYP24A1 activates or gives rise to (+) H2O
CYP26B1 activates or gives rise to (+) TPN
CYP26C1 activates or gives rise to (+) TPN
CYP27B1 activates or gives rise to (+) Calcitriol
CYP2R1 activates or gives rise to (+) TPN
UniProt:O43174 CYP26A1 subunit 1 497 1-497 activates or gives rise to (+) H2O

Genes (6): CYP24A1, CYP26A1, CYP26B1, CYP26C1, CYP27B1, CYP2R1